Pathway: 7-cyano-7-deazaguanine biosynthesis
Organism: Nitrosomonas europaea (strain ATCC 19718 / CIP 103999 / KCTC 2705 / NBRC 14298)

Class: Purine metabolism

Member: 7-cyano-7-deazaguanine synthase, gene queC (NE0222), UniProt Q82XN5, EC 6.3.4.20
  7-carboxy-7-carbaguanine + NH4(+) + 2 ATP => 7-cyano-7-carbaguanine + 2 AMP + 2 diphosphate + 2 H(+) [RHEA:27982]
  7-carboxy-7-carbaguanine + ATP + H(+) => 7-carboxyadenylyl-7-carbaguanine + diphosphate [RHEA:85175]
  7-carboxyadenylyl-7-carbaguanine + NH4(+) => 7-amido-7-carbaguanine + AMP + 2 H(+) [RHEA:85179]
  7-amido-7-carbaguanine + ATP => 7-iminomethyladenylyl-7-carbaguanine + diphosphate [RHEA:85183]
  7-iminomethyladenylyl-7-carbaguanine => 7-cyano-7-carbaguanine + AMP + H(+) [RHEA:85187]
  Cofactors: Zn(2+)
  Evidence for the pathway: by sequence model
